Reaction: GTP + N-MobA-C-MocA <-> Enzyme-ligand complex (SABIO-RK)

Also curated for: Escherichia coli EC 2.7.7.77 molybdenum cofactor guanylyltransferase (PMID 21081498).